A compound

## Properties
  Formula: C4H6N2O3R2

## Reactions
  omega-Agatoxin IVC <=> this compound (R05175, EC 5.1.1.16)

The compound described above: omega-Agatoxin IVB
KEGG compound C06396
Also called: [Protein]-D-serine

## Cross-references
  PubChem: 8632
